Pathway figure: Mitochondrial Dysfunction and Pathways of Apoptosis in Traumatic Brain Injury (TBI)
Paper: Mitochondrial-targeted therapies in traumatic brain injury: From bench to bedside. Sidra Tabassum, et al. Neurotherapeutics. 2025 Jan;22(1). PMC11840356, F1
Text mining of the figure suggests these Homo sapiens genes: ENDOG, BAD, BAX, BID, FAS, FADD

Caption: Mitochondrial Dysfunction and Pathways of Apoptosis in Traumatic Brain Injury (TBI). Schematic representation illustrating mitochondrial dysfunction and its role in the intrinsic and extrinsic apoptotic pathways in TBI. Mitochondrial dysfunction is triggered by cellular insults such as calcium overload, oxidative stress, and mechanical injury. These events lead to the activation of Bid, which is cleaved into tBid. tBid translocates to the mitochondria, where it activates Bax while inhibiting Bcl-2, resulting in the release of cytochrome c and second mitochondria-derived activator of caspase (Smac) into the cytosol. Cytochrome c participates in the intrinsic apoptotic pathway by forming the apoptosome complex with Apaf-1 and caspase-9, which subsequently activates caspase-3. Smac enhances apoptosis by inhibiting inhibitor of apoptosis proteins (IAPs), thereby ensuring sustained caspase-3 activation. The activated caspase-3 leads to DNA fragmentation and apoptosis. Additionally, mitochondrial release of apoptosis-inducing factor (AIF) and endonuclease G (Endo G) triggers caspase-independent cell death by inducing chromatin condensation and DNA cleavage. In parallel, the extrinsic apoptotic pathway is initiated by external death signals, such as the binding of Fas ligand (FasL) to their respective death receptors. This activates the death-inducing signaling complex (DISC) and caspase-8, which directly activates caspase-3. Caspase-8 also amplifies the intrinsic pathway through the cleavage of Bid into tBid, thereby enhancing mitochondrial-mediated apoptosis (See text for abbreviations). This figure is created with BioRender.com
